N-Methyl-3,4-methylenedioxyamphetamine
Sus scrofa, Comparative Toxicogenomics Database, MeSH D018817

Effects on cell and tissue processes:
- N-Methyl-3,4-methylenedioxyamphetamine inhibits the reaction [Nicotine inhibits the reaction [15-Hydroxy-11 alpha,9 alpha-(epoxymethano)prosta-5,13-dienoic Acid results in increased vasoconstriction]], in Basilar Artery (PMID 27260673)
